Pathway figure: Conceptual overview of potential mechanistic pathway of Aspergillus fumigatus recognition through pattern recognition receptors in dendritic cells to upregulate IL-10 production and to downregulate allergic hypersensitivity reactions
Paper: Harnessing the Antiinflammatory Power of MyD88 to Reduce Allergic Fungal Inflammation?. Rohit Gaurav, et al. Am J Respir Cell Mol Biol. 2021 Jan;64(1):1-3. PMC7780992, F1
Candidate Homo sapiens genes, from OCR of the figure and alias matching: TLR2, MYD88, MALT1

Caption: Conceptual overview of potential mechanistic pathway of Aspergillus fumigatus recognition through pattern recognition receptors in dendritic cells to upregulate IL-10 production and to downregulate allergic hypersensitivity reactions. A. fumigatus is recognized to signal through TLR2 and CTLRs (e.g., dectins). The current study demonstrates that MALT signaling was dispensable and TLR2/MyD88 was critical to lung eosinophilia and T-helper cell type 2 allergy responses. Scavenger receptor signaling has been demonstrated to mediate IL-10 responses to complex environmental pathogen-associated molecular patterns. Created in Biorender.com. A. fumigatus = Aspergillus fumigatus; CREB = cAMP response element-binding protein; CTLRs = C-type lectin receptors; MALT1 = mucosa-associated lymphoid tissue lymphoma translocation protein 1; MAPK = mitogen-activated protein kinase; PKCζ = protein kinase C zeta; TLR2 = Toll-like receptor 2.
